Purine metabolism (salvage)

Organism: Toxoplasma gondii ME49
Source: Library of Apicomplexan Metabolic Pathways (LAMP)

The purine nucleotides are not only required as components of nucleic acids, but also as cofactors of metabolic processes and as a source of energy (ATP). Apicomplexans cannot synthesise purine rings de novo and salvage them from host. The putative transporters involved in the uptake of purine bases and nucleosides from parasitophorous vacuole are present in apicomplexans including Toxoplasma gondii, Plasmodium falciparum and Cryptosporidium parvum. There were four transporters identified in T. gondii of which three are present in the genome of ME49 strain (genome analysed), whereas all four are present in VEG and GT1 strain genomes. The work of De Koning et al in T. gondii demonstrated the presence high affinity purine nucleoside transporter (TgAT2) and purine base transporter (TgNT1) in addition to the already characterised low affinity nucleoside transporter (TgAT1) [1]. TgAT1 has substrate specificity to adenosine and inosine and TgAT2 possess broad substrate specificity. TgNT1 can transport the bases hypoxanthine, guanine and xanthine. The presence of high affinity transporters TgAT2 and TgNT1 suggests that these parasites are capable of utilising very low concentration of nucleobases and nucleosides available in the parasitophorous vacuole.
The two most important enzymes involved in salvage of purine nucleotides in apicomplexans are hypoxanthine-guanine phosphoribosyltransferase (HGXPRTase) and adenosine kinase leading to guanine nucleotide generation and adenine nucleotide generation respectively. HGXPRTase can catalyse the synthesis of IMP, XMP and GMP from salvaged hypoxanthine, xanthine and guanine respectively. IMP dehydrogenase and GMP synthase are the other enzymes which are involved in guanine nucleotide generation. Of the 4 purine nucleosides incorporated into nucleic acids (adenosine, guanosine, inosine and xanthosine), adenosine is incorporated more than 12-folds higher than others. Adenosine kinase is the the most active of all enzymes and is the main route of adenosine incorporation and AMP generation [2] although there are other routes available for both adenosine incorporation and AMP generation. Adenosine can also be utilised for IMP generation catalysed by adenosine deaminase [3] and these IMP can either be converted to guanine nucleotide (HGXPRTase route) or to AMP via the action of adenylosuccinate synthase and adenylosuccinate lyase. In addition, the activity of purine nucleoside phosphorylase was detected with guanosine and inosine. The enzyme AMP deaminase catalysing conversion of AMP to IMP is also present in T. gondii. This and 10-fold higher adenylate kinase activity suggests that adenine nucleotide serves as substrate for generation of guanine nucleotides [2]. The enzyme adenosine kinase is absent in P. falciparum (MPMP purine metabolism pathway), where AMP generation depends on adenylosuccinate synthase and lyase activities. Many of the enzymes of purine salvage pathway in T. gondii were biochemically characterised and their kinetic properties were studied. The reduction of ribonucleotides to deoxyribonucleotides is catalysed by ribonucleoside diphosphate reductase enzyme by oxidising the co-substrate thioredoxin.
Nucleoside catabolism

Sources and fates of metabolites:
- substrate Adenosine, from Host
- product Ribose-1P, used in Pentose phosphate cycle
- substrate Hypoxanthine/xanthine/guanine, from Host
- product dATP/dGTP, used in DNA replication
- substrate Guanosine/inosine, from Host
- product ATP/GTP, used in Transcription, Many metabolic pathways
- substrate PRPP, from Pentose phosphate cycle
- substrate Glutamine, from Glutamate metabolism
- product Glutamate, used in Glutamate metabolism
- substrate Aspartate, from Host
- product Fumarate, used in Tricarboxylic acid (TCA) cycle

Enzymes:
- IMP dehydrogenase; EC Number: 1.1.1.205; Gene id: TGME49_233110; Protein localisation: Cytosol; Localisation data source: Apiloc; Previous publication
- Ribonucleotide di-P reductase; EC Number: 1.17.4.1; Gene id: TGME49_207060; Protein localisation: Cytosol; Localisation data source: Previous publication
- Ribonucleotide di-P reductase; EC Number: 1.17.4.1; Gene id: TGME49_294640
- TRX reductase; EC Number: 1.8.1.9; Gene id: TGME49_309730; Protein localisation: Cytosol; Localisation data source: Previous publication
- Purine nucleoside phosphorylase; EC Number: 2.4.2.1; Gene id: TGME49_307030
- Purine nucleoside phosphorylase; EC Number: 2.4.2.1; Gene id: TGME49_310640; Protein localisation: Mitochondrion; Localisation data source: Previous publication
- Hypoxanthine-guanine phosphoribosyltransferase; EC Number: 2.4.2.8; Gene id: TGME49_200320; Protein localisation: Cytosol; Inner membrane complex; Localisation data source: Apiloc; Previous publication
- Adenosine kinase; EC Number: 2.7.1.20; Gene id: TGME49_250880; Protein localisation: Extracellular space; Localisation data source: Previous publication
- Adenylate kinase; EC Number: 2.7.4.3; Gene id: TGME49_224900; Protein localisation: Mitochondrion; Localisation data source: Previous publication
- Adenylate kinase; EC Number: 2.7.4.3; Gene id: TGME49_230460
- Adenylate kinase; EC Number: 2.7.4.3; Gene id: TGME49_233400; Protein localisation: Mitochondrion; Localisation data source: Previous publication
- Adenylate kinase; EC Number: 2.7.4.3; Gene id: TGME49_258640
- Adenylate kinase; EC Number: 2.7.4.3; Gene id: TGME49_269050
- Adenylate kinase; EC Number: 2.7.4.3; Gene id: TGME49_281970
- Adenylate kinase; EC Number: 2.7.4.3; Gene id: TGME49_288320
- Nucleoside-diphosphate kinase; EC Number: 2.7.4.6; Gene id: TGME49_202210
- Nucleoside-diphosphate kinase; EC Number: 2.7.4.6; Gene id: TGME49_269035
- Guanylate kinase; EC Number: 2.7.4.8; Gene id: TGME49_242730
- 5'-nucleotidase; EC Number: 3.1.3.5; Gene id: TGME49_216810
- IMP-specific 5'-nucleotidase; EC Number: 3.1.3.5; Gene id: TGME49_222710
- 5'-nucleotidase; EC Number: 3.1.3.5; Gene id: TGME49_239620; Protein localisation: Mitochondrion; Localisation data source: Previous publication
- 3',5'-cyclic-nucleotide phosphodiesterase; EC Number: 3.1.4.17; Gene id: TGME49_202540
- 3',5'-cyclic-nucleotide phosphodiesterase; EC Number: 3.1.4.17; Gene id: TGME49_220420
- 3',5'-cyclic-nucleotide phosphodiesterase; EC Number: 3.1.4.17; Gene id: TGME49_224840
- 3',5'-cyclic-nucleotide phosphodiesterase; EC Number: 3.1.4.17; Gene id: TGME49_226755
- 3',5'-cyclic-nucleotide phosphodiesterase; EC Number: 3.1.4.17; Gene id: TGME49_228500
- 3',5'-cyclic-nucleotide phosphodiesterase; EC Number: 3.1.4.17; Gene id: TGME49_229405
- 3',5'-cyclic-nucleotide phosphodiesterase; EC Number: 3.1.4.17; Gene id: TGME49_233040
- 3',5'-cyclic-nucleotide phosphodiesterase; EC Number: 3.1.4.17; Gene id: TGME49_233065
- 3',5'-cyclic-nucleotide phosphodiesterase; EC Number: 3.1.4.17; Gene id: TGME49_241880; Protein localisation: Plasma membrane; Localisation data source: Previous publication
- 3',5'-cyclic-nucleotide phosphodiesterase; EC Number: 3.1.4.17; Gene id: TGME49_257080
- 3',5'-cyclic-nucleotide phosphodiesterase; EC Number: 3.1.4.17; Gene id: TGME49_257945
- 3',5'-cyclic-nucleotide phosphodiesterase; EC Number: 3.1.4.17; Gene id: TGME49_258512
- 3',5'-cyclic-nucleotide phosphodiesterase; EC Number: 3.1.4.17; Gene id: TGME49_266920
- 3',5'-cyclic-nucleotide phosphodiesterase; EC Number: 3.1.4.17; Gene id: TGME49_272650
- 3',5'-cyclic-nucleotide phosphodiesterase; EC Number: 3.1.4.17; Gene id: TGME49_280410; Protein localisation: Plasma membrane; Localisation data source: Previous publication
- 3',5'-cyclic-nucleotide phosphodiesterase; EC Number: 3.1.4.17; Gene id: TGME49_293000; Protein localisation: Nucleus; Localisation data source: Previous publication
- 3',5'-cyclic-nucleotide phosphodiesterase; EC Number: 3.1.4.17; Gene id: TGME49_310520
- 3',5'-cyclic-nucleotide phosphodiesterase; EC Number: 3.1.4.17; Gene id: TGME49_311060
- 3',5'-cyclic-nucleotide phosphodiesterase; EC Number: 3.1.4.17; Gene id: TGME49_318675
- Adenosine deaminase; EC Number: 3.5.4.4; Gene id: TGME49_205720; Protein localisation: Cytoskeleton; Localisation data source: Previous publication
- Adenosine deaminase; EC Number: 3.5.4.4; Gene id: TGME49_215480
- AMP deaminase; EC Number: 3.5.4.6; Gene id: TGME49_234280; Protein localisation: Cytosol; Localisation data source: Previous publication
- Inorganic diphosphatase; EC Number: 3.6.1.1; Gene id: TGME49_283830; Protein localisation: Peroxisome; Localisation data source: Previous publication
- Ecto-nucleoside triphosphate diphosphohydrolase; EC Number: 3.6.1.15; Gene id: TGME49_225290
- Ecto-nucleoside triphosphate diphosphohydrolase; EC Number: 3.6.1.15; Gene id: TGME49_277240; Protein localisation: Parasitophorous vacuole (Extracellular space); Localisation data source: Apiloc; Previous publication
- Ecto-nucleoside triphosphate diphosphohydrolase; EC Number: 3.6.1.15; Gene id: TGME49_314410; Protein localisation: Cytosol; Localisation data source: Previous publication
- Nucleoside-triphosphate pyrophosphatase; EC Number: 3.6.1.19; Gene id: TGME49_202300; Protein localisation: Cytosol; Localisation data source: Previous publication
- Apyrase; EC Number: 3.6.1.5; Gene id: TGME49_307800
- Apyrase; EC Number: 3.6.1.5; Gene id: TGME49_310810
- Nucleoside-diphosphatase; EC Number: 3.6.1.6; Gene id: TGME49_259960
- Adenylosuccinate lyase; EC Number: 4.3.2.2; Gene id: TGME49_263190; Protein localisation: Nucleus; Localisation data source: Previous publication
- Adenylate cyclase; EC Number: 4.6.1.1; Gene id: TGME49_216280
- Adenylate cyclase; EC Number: 4.6.1.1; Gene id: TGME49_230555
- Adenylate cyclase; EC Number: 4.6.1.1; Gene id: TGME49_270865; Protein localisation: Cytosol; Localisation data source: Previous publication
- Adenylate cyclase; EC Number: 4.6.1.1; Gene id: TGME49_289170
- Guanylate cyclase; EC Number: 4.6.1.2; Gene id: TGME49_254370; Protein localisation: Plasma membrane; Localisation data source: Previous publication
- Adenylosuccinate synthase; EC Number: 6.3.4.4; Gene id: TGME49_279450; Protein localisation: Cytosol; Localisation data source: Previous publication
- GMP synthase; EC Number: 6.3.5.2; Gene id: TGME49_230450; Protein localisation: Cytosol; Localisation data source: Previous publication
- Nucleoside (adenosine) transporter; EC Number: none; Gene id: TGME49_233130; Protein localisation: Membrane; Localisation data source: GO annotation
- Nucleoside (adenosine) transporter; EC Number: none; Gene id: TGME49_244440; Protein localisation: Membrane; Localisation data source: GO annotation
- Equilibrative nucleoside transporter; EC Number: none; Gene id: TGME49_288540; Protein localisation: Membrane; Localisation data source: GO annotation
